Regulated entity: SRSF2
Type: protein
Organism: Homo sapiens
Identifier: Q01130
Protein name: Serine/arginine-rich splicing factor 2

Curated causal relations that act on it:
- SRP54 (Signal recognition particle subunit SRP54) up-regulates the activity of SRSF2 by binding.
  Evidence (PMID 8816452; in vitro): We have now demonstrated that p54 interacts not only with SC35 and ASF/SF2 but also with U2AF. Pairwise interactions between p54 and other RS domain-containing spliceosomal proteins in comparison with SC35 and ASF/SF2 as detected by the yeast two-hybrid interaction assay. . It is conceivable that p54 can mediate 59 and 39 splice site interaction by interacting directly with U2AF65 associated with the 39 splice site and at the same time interact with other SR proteins, such as ASF/SF2 and SC35, which in turn interact with U1-70K. In this scenario, p54 is different from SC35 or ASF/SF2 in that it cannot directly interact with the 59 component (U1-70K) but can interact with the protein associated with the 39 splice site (U2AF65).
- HDAC6 (Protein deacetylase HDAC6) up-regulates SRSF2 by deacetylation at Lys52 (IPRDRYTkESRGFAF).
  Evidence (PMID 21157427; Homo sapiens): Our data support a model in which hdac6 has a key role in the maintenance of srsf2 protein level by inhibiting tip60_mediated acetylation and proteasomal degradation.
- KAT5 (Histone acetyltransferase KAT5) down-regulates SRSF2 by acetylation at Lys52 (IPRDRYTkESRGFAF).
  Evidence (PMID 21157427; Homo sapiens): In this study, we provide the first evidence that the acetyltransferase tip60 acetylates srsf2 on its lysine 52 residue inside the rna recognition motif, and promotes its proteasomal degradation.
- DYRK1A (Dual specificity tyrosine-phosphorylation-regulated kinase 1A) down-regulates the activity of SRSF2 by phosphorylation.
  Evidence (PMID 21470964; Homo sapiens): Dyrk1A inhibits SC35′s activity to promote tau exon 10 inclusion. Dyrk1A interacts with and phosphorylates SC35 and inhibits its activity to promote tau exon 10 inclusion.